Hsd3b1 (MGI:MGI:96233)
Organism: Mus musculus
Type: Gene Ontology causal activity model

Other statements:
- Hsd3b1 (located in mitochondrion) [high throughput direct assay: PMID 18614015]